Schematic depicts the pathway of GalNAc-MM@PLGA/Mel in treating NAFLD
Cell membrane-coated nanoparticles against non-alcoholic fatty liver disease via regulating endoplasmic reticulum stress. Weiwei Li, et al. Regen Biomater. 2026;13(NA). PMC13202448, F1

The schematic depicts the pathway of GalNAc-MM@PLGA/Mel in treating NAFLD. This approach presents numerous notable benefits: (1) The modification with GalNAc on the macrophage membrane enhanced the ability to target hepatocytes effectively. (2) The melatonin delivered by the NPs inhibited ERS and its downstream NF-κB signaling pathway, demonstrating significant anti-inflammatory and lipid-lowering effects

Possible Homo sapiens genes, matched automatically to the figure's text: ME1, NES, ATF6
